# PreQ1 regulon

Organism: Clostridium sp. L2-50
Source: RegPrecise 3
Regulator type: RNA regulatory element
Size: 4 genes in 1 operons
Method: comparative genomics reconstruction; positions are relative to the first gene's start codon

Regulated operons:
Operon queD-queE-folE-queC
  Element: TGACAGTTCATTAAT... at -336 (score 15.9)
  queD (CLOL250_00654): Queuosine biosynthesis QueD, PTPS-I
  queE (CLOL250_00655): Queuosine Biosynthesis QueE Radical SAM
  folE (CLOL250_00656): GTP cyclohydrolase I (EC 3.5.4.16) type 1
  queC (CLOL250_00657): Queuosine Biosynthesis QueC ATPase

Biological process: Queuosine biosynthesis
Effector: Pre-queuosine1
Regulator family: RF00522
Regulog: PreQ1 - Clostridiaceae
